MNXR158736: Acyl Coenzyme A:Cholesterol O-Acyltransferase

Reaction: Cholesterol-Ester-13-Eicose + CoA = (13Z)-eicosenoyl-CoA + cholesterol
Not balanced or not checked.
Compounds:
- Cholesterol-Ester-13-Eicose (MNXM1092242; biggM:M01463)
- CoA (MNXM727276; chebi:57287), C21H32N7O16P3S, charge -4, SMILES CC(C)(COP(=O)([O-])OP(=O)([O-])OC[C@H]1O[C@@H](N2C=NC3=C2N=CN=C3N)[C@H](O)[C@@H]1OP(=O)([O-])[O-])[C@@H](O)C(=O)NCCC(=O)NCCS
- (13Z)-eicosenoyl-CoA (MNXM146661; chebi:76563), C41H68N7O17P3S, charge -4, SMILES CCCCCC/C=C\CCCCCCCCCCCC(=O)SCCNC(=O)CCNC(=O)[C@H](O)C(C)(C)COP(=O)([O-])OP(=O)([O-])OC[C@H]1O[C@@H](N2C=NC3=C2N=CN=C3N)[C@H](O)[C@@H]1OP(=O)([O-])[O-]
- cholesterol (MNXM726122; chebi:16113), C27H46O, charge 0, SMILES CC(C)CCC[C@@H](C)[C@H]1CC[C@H]2[C@@H]3CC=C4C[C@@H](O)CC[C@]4(C)[C@H]3CC[C@]12C

The same reaction in each source database:
- BiGG HMR_3647 (Acyl Coenzyme A:Cholesterol O-Acyltransferase): Coenzyme A + Cholesterol-Ester-13-Eicose = Chsterol c + 13Z-Eicosenoyl Coenzyme A
